Organism: Escherichia coli str. K-12 substr. MG1655
Source: Abasy Atlas
Method: natural decomposition of the regulatory network into locally independent modules

Genes:
- aroG: AroG
- aroP: aromatic amino acid:H+ symporter AroP
- folA: dihydrofolate reductase
- mpaA: murein tripeptide amidase A
- pgrR: PgrR DNA-binding transcriptional repressor
- tyrB: TyrB
- tyrR: TyrR DNA-binding transcriptional dual regulator
- ycjF: conserved inner membrane protein
- ycjG: L-Ala-D/L-Glu epimerase
- ycjX: conserved protein
- ycjY: predicted hydrolase
- ymjC: predicted oxidoreductase
- ymjD: small protein

Regulatory module: Module M56.12: aspartate biosynthetic process
Enriched processes: aspartate biosynthetic process (GO:0006532, q = 4.4e-02); nucleotide biosynthetic process (GO:0009165, q = 4.4e-02); tyrosine transport (GO:0015828, q = 4.4e-02); L-phenylalanine biosynthetic process from chorismate via phenylpyruvate (GO:0033585, q = 4.4e-02); bacterial-type flagellum-dependent swarming motility (GO:0071978, q = 4.4e-02)
